Glyoxylate and dicarboxylate metabolism in Yersinia pestis CO92
Subsystem of iPC815, a genome-scale metabolic model of Yersinia pestis CO92. It holds 1 reaction.

1. Glycolaldehyde dehydrogenase (GCALDD), EC 1.2.1.21
   Glycolaldehyde + H2O + NAD+ → Glycolate + 2 H+ + NADH  (cytosol)
   Rhea 20004, 20002; KEGG R01333; MetaNetX MNXR100060